L21_leader regulon
Lactobacillus salivarius subsp. salivarius UCC118, RegPrecise 3

Biological process: Ribosome biogenesis
Regulator family: RF00559
Regulog: L21_leader - Lactobacillaceae
Regulator type: RNA regulatory element
Size: 3 genes in 1 operons
Method: comparative genomics reconstruction; positions are relative to the first gene's start codon

Regulated operons:
Operon rplU-ysxB-rpmA
  Element: ATCACATCTGCAACC... at -95 (score 59)
  rplU (LSL_0956): LSU ribosomal protein L21p
  ysxB (LSL_0955): FIG139598: Potential ribosomal protein
  rpmA (LSL_0954): LSU ribosomal protein L27p
